Fibronectin (gene FN1, UniProt P07589, HMDBP13513); also called FN

Organism: Bos taurus
Specific function: Fibronectins bind cell surfaces and various compounds including collagen, fibrin, heparin, DNA, and actin. Fibronectins are involved in cell adhesion, cell motility, opsonization, wound healing, and maintenance of cell shape (By similarity). Involved in osteoblast compaction through the fibronectin fibrillogenesis cell-mediated matrix assembly process, essential for osteoblast mineralization. Participates in the regulation of type I collagen deposition by osteoblasts (By similarity).Binds fibronectin and induces fibril formation. This fibronectin polymer, named superfibronectin, exhibits enhanced adhesive properties. Both anastellin and superfibronectin inhibit tumor growth, angiogenesis and metastasis. Anastellin activates p38 MAPK and inhibits lysophospholipid signaling.
Domains: fn3 (PF00041), fn2 (PF00040), fn1 (PF00039)

Associated metabolites:
Fibrin

Gene Ontology:
Biological process: cell-matrix adhesion; platelet aggregation; blood coagulation, fibrin clot formation; cell-substrate junction assembly; regulation of cell shape; heart development; angiogenesis; nervous system development; acute-phase response
Cellular component: extracellular space; extracellular region; collagen-containing extracellular matrix
Molecular function: receptor binding; proteoglycan binding; heparin binding; integrin binding; disordered domain specific binding

References:
PMID 6304699, PMID 19390049, PMID 3780752, PMID 6218503, PMID 19674964, PMID 25128524